Cytidine Diphosphate
Sus scrofa, Comparative Toxicogenomics Database, MeSH D003565

Effects on cell and tissue processes:
- [deoxynivalenol affects regulation of cellular metabolic process] which results in increased abundance of Cytidine Diphosphate, in Intestinal Mucosa, Cell Line (PMID 35307453)
